Reaction: H2O + N-Methyl-L-glutamate + Acceptor <-> L-Glutamate + Formaldehyde + Reduced acceptor (SABIO-RK)